Pathway figure: Four enzymatic pathways that drive PL remodelling
Paper: New appreciation for an old pathway: the Lands Cycle moves into new arenas in health and disease. Valerie B. O'Donnell. Biochem Soc Trans. 2022 Feb 28;50(1):1-11. PMC9022965, F2
Automatic matches of the figure's words to Homo sapiens gene names (unchecked): ACY1, PC, PODN
Automatic matches of the figure's words to Mus musculus gene names (unchecked): Acy1, pc, Podn

Caption: The four enzymatic pathways that drive PL remodelling.
